Transcription factor: RFX6 (regulatory factor X6)
Species: Homo sapiens
Database: CollecTRI
Content: signed transcription factor to target gene interactions collected from curated and text-mined resources

Targets with no sign in the literature, counted as activated by default (1):
- GIP (gastric inhibitory polypeptide): ExTRI; PMID 23192339
